Pathway figure: Graphical abstract of the study
Paper: FKBP5 Induces Senescence in BMSCs and Inhibits Osteogenic Differentiation Through the Canonical WNT/β‐Catenin Signalling Pathway in Senile Osteoporosis. Bin Zhu, et al. J Cell Mol Med. 2025 Apr;29(8). PMC12009754, F8
Candidate Homo sapiens genes, from OCR of the figure and alias matching: FKBP5, MICE, AN, APC, CTNNB1

Caption: Graphical abstract of the study. (A) FKBP5 is associated with senile osteoporosis. Specifical deletion of FKBP5 in BMSCs alleviate senile osteoporosis in aged mice. Administration of SAFit2 enhances bone density in a senile osteoporosis model. (B) BMSC osteogenic differentiation is regulated by FKBP5 via the canonical WNT/β‐catenin signalling pathway
